Organism: Homo sapiens
EC: 3.6.4.12
Specific function: Possesses 3' to 5' helicase activity and exonuclease activity. Involved in neuronal development, specifically in the development of different sensory organs.

Associated metabolites:
Adenosine triphosphate; Water; ADP; Phosphate

Gene Ontology:
Biological process: vagus nerve development; regulation of systemic arterial blood pressure by baroreceptor feedback; optic nerve development; glossopharyngeal nerve development; sensory perception of sound; locomotory behavior; sensory perception of smell
Cellular component: nucleus; interstitial matrix
Molecular function: heparin binding; ATP binding; helicase activity

Protein: Neuron navigator 2 (gene NAV2, UniProt Q8IVL1, HMDBP11850, locus 11p15.1); also called Helicase APC down-regulated 1, Pore membrane and/or filament-interacting-like protein 2, Retinoic acid inducible in neuroblastoma 1, Steerin-2, Unc-53 homolog 2, unc53H2